Pathway figure: Schematic model of phosphorylation-state–mediated NRT1.1 vesicle cycling and nitrate-dependent signal response for LR development
Paper: Phosphorylation-Mediated Dynamics of Nitrate Transceptor NRT1.1 Regulate Auxin Flux and Nitrate Signaling in Lateral Root Growth. Xi Zhang, et al. Plant Physiol. 2019 Oct;181(2):480-498. PMC6776865, F9
Text mining of the figure suggests these Homo sapiens genes: CLTC, FLOT1, CLTB, CLTA, REM1

Caption: Schematic model of phosphorylation-state–mediated NRT1.1 vesicle cycling and nitrate-dependent signal response for LR development. Blue solid arrows represent the direction of endocytosis and pink solid arrows represent the direction of secretion or recycling; Blue solid arrows over the PM represent more activity of NRT1.1 that moves down each branch through the indicated pathway. Arrowheads on the black lines represent activation and the vertical crossbars at the ends of lines represent inhibition. Dotted lines indicate attenuated responses in LN compared with HN. LN conditions (0.2 mm of NO3–). HN conditions (10 mm of NO3–).
